Caption: Maladaptive corticostriatal synaptic plasticity mechanism in L-DOPA-induced dyskinesia (LID). Excess of dopamine (DA) abnormally stimulates D1 pathway with hyperphosphorylation of extracellular signal-regulated kinase (ERK) and uncontrolled activation of protein kinase A (PKA) that leads to hyperphosphorylation of DARPP32, which blocks PP-1 causing loss of synaptic depotentiation. PKA/DARPP-32 and ERK/mitogen- and stress-activated kinase 1 (MSK1) signaling lead to phosphorylation of histone H3 in the nucleus, inducing changes in gene expression. Hyperactivation of ERK through convergent altered signaling pathways brings to increased inhibition of tuberous sclerosis complex (TSC)1/2, and consequent disinhibition of Rheb/Rhes, leading to excessive increase of signaling of mTORC1 that, in turn, exerts its long term effects through changes in protein synthesis. After chronic L-DOPA, cholinergic interneurons show increased phospho-ERK immunoreactivity and higher firing rates with increased release of acetylcholine (Ach). Striatal cGMP signaling is declined and activity-dependent LTD, which strictly relies on the nitric-oxide- (NO-) dependent activation of protein kinase G (PKG) is absent in LID.
Paper: Maladaptive Synaptic Plasticity in L-DOPA-Induced Dyskinesia. Qiang Wang, et al. Front Neural Circuits. 2016;10:105. PMC5168436, F1
Pathway figure: Maladaptive corticostriatal synaptic plasticity mechanism in L-DOPA-induced dyskinesia (LID)
